# proline
Type: small molecule
Organism: Homo sapiens
Identifier: CHEBI:26271

Targets:
- proline (small molecule) up-regulates the quantity of AminoAcids (stimulus). PMID 29259120
- proline (small molecule) up-regulates ECM_synthesis (phenotype) (indirect). PMID 25386178
- proline (small molecule) up-regulates the quantity of Pro-tRNA(Pro) (small molecule) as its precursor. PMID 28271488